Type: protein
Organism: Homo sapiens

Curated causal relations that act on it:
STK33 (Serine/threonine-protein kinase 33) stabilizes [this protein] by phosphorylation.
  Evidence (PMID 37146716; in vitro): Differential phosphoproteomic analysis and in vitro kinase assay identified novel phosphorylation substrates of STK33, fibrous sheath components AKAP3 and [this protein], whose expression levels decreased in testis after deletion of Stk33.

MAPK1 (Mitogen-activated protein kinase 1) acts, with unknown effect, on [this protein] by phosphorylation at Thr265 (KERISPRtPASKIAS).
  Evidence (PMID 27901058; Homo sapiens, spermatozoon): Here we demonstrate that ERK1/2 phosphorylates proAKAP4 on Thr265 in human spermatozoa in vitro and in vivo

Regulated entity: AKAP4
Identifier: Q5JQC9
Protein name: A-kinase anchor protein 4